Xylem pole pericycle, root
Arabidopsis thaliana, GreenCells

Tissue: root

Published markers (4):
- AT4G30450 (glycine-rich protein): XPP; https://doi.org/10.1016/j.devcel.2022.01.008
- DOT1 (Glycine-rich protein family): DOT1; https://doi.org/10.1016/j.devcel.2022.01.008
- FIB1 (fibrillarin 1): FIB1; https://doi.org/10.1016/j.molp.2021.01.001
- XTH21 (xyloglucan endotransglucosylase/hydrolase 21): XTH21; https://doi.org/10.1016/j.molp.2021.01.001
